7,7-diphenyl-2-(1-imino-2-(2-methoxyphenyl)ethyl)perhydroisoindol-4-one
Rattus norvegicus, Comparative Toxicogenomics Database, MeSH C071693

7,7-diphenyl-2-(1-imino-2-(2-methoxyphenyl)ethyl)perhydroisoindol-4-one results in decreased activity of protein:
- Tac1 (PMID 8938667)

Interactions in context:
- 7,7-diphenyl-2-(1-imino-2-(2-methoxyphenyl)ethyl)perhydroisoindol-4-one inhibits the reaction [TAC1 protein modified form results in increased expression of ACTA2 protein] (PMID 28647476)

Effects on cell and tissue processes:
- 7,7-diphenyl-2-(1-imino-2-(2-methoxyphenyl)ethyl)perhydroisoindol-4-one inhibits the reaction [TAC1 protein modified form results in increased positive regulation of hepatic stellate cell activation], in Hepatic Stellate Cells, Cell Line (PMID 28647476)
- 7,7-diphenyl-2-(1-imino-2-(2-methoxyphenyl)ethyl)perhydroisoindol-4-one inhibits the reaction [TAC1 protein modified form results in increased positive regulation of hepatic stellate cell proliferation], in Hepatic Stellate Cells, Cell Line (PMID 28647476)
